Pathway figure: Study design
Paper: Proteomic signatures of the APOE ε4 and APOE ε2 genetic variants and Alzheimer’s disease. Lina Lu, et al. medRxiv. 2025 Aug 25;NA(NA). PMC12340876, F1

Caption: Overview of datasets: The Global Neurodegeneration Proteomics Consortium (GNPC) cohort (N=4,045, plasma, SomaLogic 7k) was used to identify proteins associated with APOE4 or APOE2 and clinical diagnosis (CU vs. AD dementia). To investigate APOE-related proteomic changes in relation to Aβ status (Aβ− vs. Aβ+), we utilized plasma data from BioFINDER-2 (SomaLogic 7k, a subset of GNPC), CSF data from Alzheimer’s Disease Neuroimaging Initiative (ADNI) (SomaLogic 7k), and CSF data from BioFINDER-2 (OLINK). The UK BioBank (UKB) (plasma, OLINK) was used exclusively to define APOE-driven protein signatures, as clinical diagnosis and Aβ status were unavailable in the dataset. Parkinson’s Progression Markers Initiative (PPMI) cohort (CSF, OLINK) is utilized to investigate the longitudinal APOE-protein associations. Differential abundance analysis identified APOE (APOE4 or APOE2) associated proteins and AD diagnosis (or Aβ status) associated proteins, resulting in different groups of proteins specifically associated with APOE or AD, or jointly associated with both. Proteins associated with APOE were further tested and categorized based on its upstreaming or downstreaming role in AD using 2 mediation models: APOE => protein => AD diagnosis or Aβ status (Upstream mediation model) and APOE => AD diagnosis or Aβ status => protein (Downstream mediation model). Diagnosis or Aβ status stratification analysis were conducted to investigate in-depth the changes of APOE-protein associations. An age stratification analysis only in CU or Aβ− to investigate how early APOE-protein association changes with age. APOE4 and APOE2 analysis were conducted separately and the results were compared together with the inclusion of ε2ε4 carriers to investigate protein level change in detailed APOE genotypes (6 genotypes: ε2ε2, ε2ε3, ε2ε4, ε3ε3, ε3ε4 and ε4ε4). APOE associated proteins were annotated using cell type enrichment analysis, Gene Ontology (GO) term enrichment analysis or biologically informed neural networks (BINNs)-enriched Reactome pathway analysis, protein-protein interaction (PPI) analysis and spatial co-expression analysis (APOE and associated genes). Those are done based on the GNPC cohort as it has a larger sample size than other cohorts. For the BioFINDER-2 and ADNI cohort, BINN-enriched reactome analysis was used to globally validate the pathways or processes found in the GNPC cohort. In the BioFINDER-2 cohort, we evaluated the association between APOE-associated proteins and available 5 AD biomarkers or cognitive function: tau-PET, Aβ-PET, atrophy: cortical thickness in the temporal lobe, cognitive performance measurements Mini-Mental State Examination (MMSE) and modified Preclinical Alzheimer Cognitive Composite (mPACC) scores. A separate cohort (PPMI) was used to evaluate longitudinal protein-APOE associations. Figure created with BioRender.com
